Caption: The synthesis pathway of phytochromes. Aminolevulinic acid (ALA) is converted to protoporphyrin. Protoporphyrin chelates Fe2+ through the ionic bond to form the haem. Haem oxygenase (HO1) catalyses f haem to the linear and tetrapyrrole biliverdin IXα (BV). BV is further reduced by ferredoxin-dependent bilin reductases (FDBRs) to various light-harvesting chromophores
Paper: The Unique Light-Harvesting System of the Algal Phycobilisome: Structure, Assembly Components, and Functions. Xiang Li, et al. Int J Mol Sci. 2023 Jun;24(11). PMC10254012, F3
Pathway figure: Synthesis pathway of phytochromes
